TRIM32: pathway-derived functional interactions
Reactome functional interaction network. Organism: Homo sapiens.

TRIM32 acts on [catalysis, shared input] RPS27A, UBA52, UBB, UBC.
TRIM32 is functionally linked, without direction, to [same complex, shared input] STING1.